MKC9989
Homo sapiens, Comparative Toxicogenomics Database, MeSH C000604516

MKC9989 results in decreased activity of protein:
- ERN1 (PMID 25164867)

Interactions in context:
- MKC9989 inhibits the reaction [Thapsigargin results in increased splicing of XBP1 mRNA] (PMID 25164867)
